Candidate Homo sapiens genes, from OCR of the figure and alias matching: DKK1, DACT1, LEF1, MYC, CCND1, DKK2, DKK4, DACT2, DACT3, SFRP1, SFRP4, CD44

Caption: Influence diagram of is a naive Bayes model that contains minimal prior biological knowledge. In this model, the state of TRCMPLX is assumed to be indicate whether the sample is cancerous or not
Paper: A pedagogical walkthrough of computational modeling and simulation of Wnt signaling pathway using static causal models in MATLAB. Shriprakash Sinha. EURASIP J Bioinform Syst Biol. 2017 Dec;2017:1. PMC4977324, Fig. 4
Pathway figure: Influence diagram of  is a naive Bayes model that contains minimal prior biological knowledge
